N-acylneuraminate-9-phosphate synthase
Rhea reaction RHEA:80835

Enzyme classification: EC 2.5.1.57, N-acylneuraminate-9-phosphate synthase
Equation: aldehydo-N-acetyl-D-mannosamine 6-phosphate + phosphoenolpyruvate + H2O = N-acetylneuraminate 9-phosphate + phosphate
Participants:
- aldehydo-N-acetyl-D-mannosamine 6-phosphate [N-acetyl-D-mannosamine 6-phosphate(2−)]: CHEBI:58557; formula C8H14NO9P, charge -2; SMILES CC(=O)N[C@H](C=O)[C@@H](O)[C@H](O)[C@H](O)COP(=O)([O-])[O-]
- phosphoenolpyruvate [phosphonatoenolpyruvate]: CHEBI:58702; formula C3H2O6P, charge -3; SMILES C=C(OP(=O)([O-])[O-])C(=O)[O-]
- H2O [water]: CHEBI:15377; formula H2O, charge 0; SMILES O
- N-acetylneuraminate 9-phosphate [N-acetylneuraminate 9-phosphate(3−)]: CHEBI:231734; formula C11H17NO12P, charge -3; SMILES CC(=O)N[C@H]1[C@H]([C@H](O)[C@H](O)COP(=O)([O-])[O-])OC(O)(C(=O)[O-])C[C@@H]1O
- phosphate [hydrogenphosphate]: CHEBI:43474; formula HO4P, charge -2; SMILES O=P([O-])([O-])O
Reaction SMILES (left to right): CC(=O)N[C@H](C=O)[C@@H](O)[C@H](O)[C@H](O)COP(=O)([O-])[O-].C=C(OP(=O)([O-])[O-])C(=O)[O-].[H]O[H]>>[H][C@@]1([C@H](O)[C@H](O)COP(=O)([O-])[O-])OC(O)(C(=O)[O-])C[C@H](O)[C@H]1NC(C)=O.O=P([O-])([O-])O
Status: approved, chemically balanced.
Gene Ontology function: GO:0047444 N-acylneuraminate-9-phosphate synthase activity
Cross-references: Reactome R-HSA-4084976.4; MetaCyc RXN-9988; KEGG R04435
Specific form of: an N-acyl-D-mannosamine 6-phosphate + phosphoenolpyruvate + H2O = an N-acylneuraminate 9-phosphate + phosphate (RHEA:13421)

Enzymes curated in Swiss-Prot (3 proteins, 3 organisms):
- Drosophila melanogaster (Fruit fly): Nans, N-acetylneuraminate-9-phosphate synthase (Q9VG74; physiological direction left-to-right; experimental; PMID:11886840)
- Homo sapiens (Human): NANS, N-acetylneuraminate-9-phosphate synthase (Q9NR45; physiological direction left-to-right; experimental; PMID:10749855)
- Mus musculus (Mouse): Nans, N-acetylneuraminate-9-phosphate synthase (Q99J77; physiological direction left-to-right; experimental; PMID:10873658)

Literature: PMID:11886839, PMID:11886840, PMID:10873658, PMID:9254051, PMID:10749855
